Cell division protein FtsA (ftsA, UniProt P0ABH0)

Organism: Escherichia coli K-12

Reactions it takes part in
Cell division protein FtsA => Cell division protein FtsA

Function
Essential cell division protein that assists in the assembly of the Z ring (PubMed:11847116). May serve as the principal membrane anchor for the Z ring (PubMed:15752196). Also required for the recruitment to the septal ring of the downstream cell division proteins FtsK, FtsQ, FtsL, FtsI and FtsN (PubMed:9282742, PubMed:9495771, PubMed:9603865, PubMed:9882666, PubMed:10027987, PubMed:24750258). Binds ATP (PubMed:11053380).